EC 3.1.1.20: tannase (BRENDA) (part 3 of 13)
Reaction: digallate + H2O = 2 gallate

Substrates and products (continued):
- digallate + H2O -> gallate (substrate: tannins); Aspergillus aculeatus, Aspergillus aculeatus DBF 9 [Banerjee 2001]
- epicatechin gallate + H2O -> ?; Lactiplantibacillus pentosus, Lactiplantibacillus plantarum, Lactiplantibacillus paraplantarum, Lactiplantibacillus pentosus 21A-3, Lactiplantibacillus paraplantarum NSO120, Lactiplantibacillus plantarum ATCC 14917T [Ueda 2014]
- epicatechin gallate + H2O -> gallate + epicatechin (best substrate); Aspergillus oryzae, Aspergillus oryzae RIB 40 [Mizuno 2014]
- epicatechin gallate + H2O -> gallate + epicatechin (complete hydrolysis within 40 min); uncultured bacterium [Yao 2011]
- epicatechin gallate + H2O -> gallic acid + epicatechin; Aspergillus niger, Aspergillus ficuum, Blastobotrys adeninivorans, Blastobotrys adeninivorans LS3 [Ramirez-Coronel 2003, Lu 2008, Lu 2009, Boeer 2009]
- epigallocatechin gallate + H2O -> epigallocatechin + gallate; Lactiplantibacillus plantarum, Streptococcus gallolyticus [Jimenez 2014a, Jimenez 2014b]
- epigallocatechin gallate + H2O -> gallate + epigallocatechin; Lactiplantibacillus plantarum, Penicillium chrysogenum, Penicillium chrysogenum NCIM 923, Lactiplantibacillus pentosus, Lactiplantibacillus paraplantarum, Lactiplantibacillus pentosus 21A-3, Lactiplantibacillus paraplantarum NSO120, Lactiplantibacillus plantarum ATCC 14917T, Aspergillus oryzae, Aspergillus niger, Aspergillus nidulans, Paecilomyces variotii, Bacillus cereus, Bacillus licheniformis, Aspergillus phoenicis, Enterobacter sp., Aspergillus awamori, Aspergillus ochraceus, Aspergillus versicolor, Aspergillus aculeatus, Blastobotrys adeninivorans, Aspergillus tamarii, Talaromyces variabilis, Hypocreales sp., Trametes elegans, Hyalopus sp., Aspergillus aculeatus DBF 9, Aspergillus niger GH1, Bacillus licheniformis KBR 6, Hypocreales sp. P9, Aspergillus niger van Tieghem, Lactiplantibacillus plantarum ATCC 1491 T, Aspergillus niger ITCC 6514.07, Bacillus cereus KBR9, Aspergillus niger ATTC 16620 [Wu 2013, Gayen 2013, Ueda 2014, Mizuno 2014, Baik 2014, Yao 2014b]
- epigallocatechin gallate + H2O -> gallate + epigallocatechin (complete hydrolysis within 40 min); uncultured bacterium [Yao 2011]
- epigallocatechin gallate + H2O -> gallic acid + epigallocatechin; Aspergillus niger, Paecilomyces variotii, Aspergillus ficuum, Lactiplantibacillus plantarum, Lactiplantibacillus plantarum CECT 748 / ATCC 14917 / DSM 20174, Blastobotrys adeninivorans, Blastobotrys adeninivorans LS3, Kluyveromyces marxianus, Kluyveromyces marxianus NRRL Y-8281 [Ramirez-Coronel 2003, Battestin 2008, Lu 2008, Lu 2009, Curiel 2009, Boeer 2009, Mahmoud 2018]
- epigallocatechin-3-O-(3-O-methyl) gallate + H2O -> ?; Lactiplantibacillus pentosus, Lactiplantibacillus plantarum, Lactiplantibacillus paraplantarum [Ueda 2014]
- ethyl 3,4-dihydroxybenzoate + H2O -> ethanol + 3,4-dihydroxybenzoate; Lactiplantibacillus plantarum, Lactiplantibacillus plantarum ATCC 14917T, Streptococcus gallolyticus, Streptococcus gallolyticus UCN34 [Jimenez 2014a, Jimenez 2014b]
- ethyl 3,5-dihydroxybenzoate + H2O -> ethanol + 3,5-dihydroxybenzoate; Lactiplantibacillus plantarum, Streptococcus gallolyticus [Jimenez 2014a, Jimenez 2014b]
- ethyl 4-hydroxybenzoate + H2O -> ethanol + 4-hydroxybenzoate; Lactiplantibacillus plantarum, Lactiplantibacillus plantarum ATCC 14917T, Streptococcus gallolyticus, Streptococcus gallolyticus UCN34 [Jimenez 2014a, Jimenez 2014b]
- ethyl benzoate + H2O -> ethanol + benzoate; Lactiplantibacillus plantarum, Lactiplantibacillus plantarum ATCC 14917T, Streptococcus gallolyticus, Streptococcus gallolyticus UCN34 [Jimenez 2014a, Jimenez 2014b]
- ethyl ferulate + H2O -> ethanol + ferulate (complete hydrolysis within 40 min); uncultured bacterium [Yao 2011]
- ethyl gallate + H2O -> ethanol + gallic acid (lower activity); Aspergillus oryzae, Aspergillus oryzae RIB 40, Aspergillus oryzae ATCC 42149 [Koseki 2017]
- ethyl gallate + H2O -> gallate + ethanol; Lactiplantibacillus plantarum, Streptococcus gallolyticus [Jimenez 2014a, Jimenez 2014b, Ren 2013]
- ethyl gallate + H2O -> gallate + ethanol (worst substrate); Aspergillus oryzae [Mizuno 2014]
- ethyl gallate + H2O -> gallic acid + ethanol; Quercus robur, Lactiplantibacillus plantarum, Lactiplantibacillus plantarum CECT 748 / ATCC 14917 / DSM 20174 [Niehaus 1997, Curiel 2009]
- ethyl gallate + H2O -> gallic acid + ethanol (55% activity compared to methyl gallate); Aspergillus oryzae, Aspergillus oryzae No. 7 [Iibuchi 1972]
- ethyl protocatechuate + H2O -> ethanol + protocatechuate (very low activity); Aspergillus oryzae [Koseki 2018]
- ferulic ethyl ester + H2O -> ethanol + ferulate; Lactiplantibacillus plantarum, Streptococcus gallolyticus [Jimenez 2014a, Jimenez 2014b]
- ferulic methyl ester + H2O -> methanol + ferulate; Lactiplantibacillus plantarum, Streptococcus gallolyticus [Jimenez 2014a, Jimenez 2014b]
- gallate + 1-butanol <=> 1-butyl gallate + H2O (85% of the yield with 1-propanol); Aspergillus niger [Yu 2004]
- gallate + 1-hexanol <=> 1-hexyl gallate + H2O (2% of the yield with 1-propanol); Aspergillus niger [Yu 2004]
- gallate + 1-pentanol <=> 1-pentyl gallate + H2O (77% of the yield with 1-propanol); Aspergillus niger [Yu 2004]
- gallate + ethanol <=> ethyl gallate + H2O (5% of the yield with 1-propanol); Aspergillus niger [Yu 2004]
- gallate + methanol <=> methyl gallate + H2O (2% of the yield with 1-propanol); Aspergillus niger [Yu 2004]
- gallate + propan-1-ol <=> propyl gallate + H2O; Aspergillus niger [Yu 2004]
- gallic acid ethyl ester + H2O -> gallic acid + ethanol; Blastobotrys adeninivorans [Boeer 2009]
- gallic acid methyl ester + H2O -> gallic acid + methanol; Aspergillus niger [Ramirez-Coronel 2003]
- gallic acid propyl ester + H2O -> gallic acid + propanol; Blastobotrys adeninivorans [Boeer 2009]
- gallocatechin gallate + H2O -> ?; Lactiplantibacillus pentosus, Lactiplantibacillus plantarum, Lactiplantibacillus paraplantarum [Ueda 2014]
- gallocatechin gallate + H2O -> gallic acid + gallocatechin; Lactiplantibacillus plantarum, Lactiplantibacillus plantarum CECT 748 / ATCC 14917 / DSM 20174, Blastobotrys adeninivorans, Blastobotrys adeninivorans LS3 [Curiel 2009, Boeer 2009]
- gallocatechin gallate + H2O -> gallic acid + gallocatechin (best substrate); Aspergillus niger [Ramirez-Coronel 2003]
- gallotannin + H2O -> gallate + D-glucose; Lactiplantibacillus plantarum, Penicillium chrysogenum, Penicillium chrysogenum NCIM 923, Aspergillus nidulans, Aspergillus niger, Paecilomyces variotii, Bacillus cereus, Bacillus licheniformis, Aspergillus phoenicis, Enterobacter sp., Aspergillus awamori, Aspergillus ochraceus, Aspergillus versicolor, Aspergillus aculeatus, Blastobotrys adeninivorans, Aspergillus tamarii, Talaromyces variabilis, Hypocreales sp., Trametes elegans, Hyalopus sp., Aspergillus aculeatus DBF 9, Aspergillus niger GH1, Bacillus licheniformis KBR 6, Hypocreales sp. P9, Aspergillus niger van Tieghem, Lactiplantibacillus plantarum ATCC 1491 T, Aspergillus niger ITCC 6514.07, Bacillus cereus KBR9, Aspergillus niger ATTC 16620 [Wu 2013, Gayen 2013, Yao 2014b]
- gallotannin + H2O -> gallic acid + D-glucose; Aspergillus niger, Rhizopus sp., Rhizopus sp. C3-I, Paecilomyces variotii [Ramirez 2008, Battestin 2008]
- gallotannin + H2O -> gallic acid + D-glucose (hydrolysis of ester and depside linkages of gallotannins via galloylglucose); Lactiplantibacillus plantarum, Aspergillus niger, Bacillus licheniformis, Aspergillus fischeri, Trichoderma viride, Fusarium solani, Aspergillus sp., Penicillium sp., Libidibia coriaria, Aspergillus niger Aa-20, Bacillus licheniformis KBR 6 [Li 2006]
- hexyl gallate + H2O -> gallate + hexanol; Clostridium butyricum [Ristinmaa 2022]
- isoamyl gallate + H2O -> gallic acid + isoamyl alcohol (35% activity compared to methyl gallate); Aspergillus oryzae [Iibuchi 1972]
- lauryl gallate + H2O -> gallate + lauric acid; Lactiplantibacillus plantarum, Streptococcus gallolyticus [Jimenez 2014a, Jimenez 2014b]
- lauryl gallate + H2O -> gallic acid + lauric acid; Lactiplantibacillus plantarum [Curiel 2009]
- m-digallate + H2O -> gallate; Hypocreales sp. [Kasieczka-Burnecka 2007]
- m-digallic acid -> 2 gallate; Quercus robur, Aspergillus oryzae [Niehaus 1997, Beverini 1990]
- meta-digallic acid + H2O -> gallic acid; Quercus robur, Aspergillus oryzae [Niehaus 1997, Beverini 1990]
- methyl 2,4-dihydroxybenzoate + H2O -> methanol + 2,4-dihydroxybenzoate; Lactiplantibacillus plantarum, Streptococcus gallolyticus [Jimenez 2014a, Jimenez 2014b]
- methyl 3,4,5-trihydroxybenzoate + H2O -> methanol + 3,4,5-trihydroxybenzoate; Aspergillus niger, Aspergillus niger GH1 [Mata-Gomez 2009]
- methyl 4-hydroxybenzoate + H2O -> methanol + 4-hydroxybenzoate; Lactiplantibacillus plantarum, Streptococcus gallolyticus [Jimenez 2014a, Jimenez 2014b]
- methyl benzoate + H2O -> methanol + benzoate; Lactiplantibacillus plantarum, Lactiplantibacillus plantarum ATCC 14917T, Streptococcus gallolyticus, Streptococcus gallolyticus UCN34 [Jimenez 2014a, Jimenez 2014b]
- methyl gallate + 1-propanol -> propyl gallate + ? (transesterification, synthetic yields of 45% are obtained with 30% of 1-propanol at pH 5.0); Lactiplantibacillus plantarum, Lactiplantibacillus plantarum CECT 748 / ATCC 14917 / DSM 20174 [Fernandez-Lorente 2011]
- methyl gallate + H2O -> gallate + methanol; Aspergillus niger, Aspergillus niger MTCC 2425, Lactiplantibacillus plantarum, Lactiplantibacillus plantarum CECT 748 / ATCC 14917 / DSM 20174, Blastobotrys adeninivorans, Blastobotrys adeninivorans LS3, Aspergillus niger GH1, Lysinibacillus sphaericus, Aspergillus nidulans, Enterobacter sp., Enterobacter sp. KPJ03, Streptococcus gallolyticus, Penicillium chrysogenum, Penicillium chrysogenum NCIM 923, Lactiplantibacillus plantarum CIR1, Bacillus subtilis, Escherichia coli, Enterobacter cloacae, Bacillus cereus, Klebsiella pneumoniae, Selenomonas ruminantium, Rhodococcus sp., Serratia ficaria, Lactiplantibacillus pentosus, Lactiplantibacillus paraplantarum, Lactiplantibacillus pentosus 21A-3, Lactiplantibacillus paraplantarum NSO120, Lactiplantibacillus plantarum ATCC 14917T, Aspergillus oryzae, Aspergillus oryzae RIB 40, Paecilomyces variotii, Bacillus licheniformis, Aspergillus phoenicis, Aspergillus awamori, Aspergillus ochraceus, Aspergillus versicolor, Aspergillus aculeatus, Aspergillus tamarii, Talaromyces variabilis, Hypocreales sp., Trametes elegans, Hyalopus sp., Aspergillus aculeatus DBF 9, Bacillus licheniformis KBR 6, Hypocreales sp. P9, Aspergillus niger van Tieghem, Lactiplantibacillus plantarum ATCC 1491 T, Aspergillus niger ITCC 6514.07, Bacillus cereus KBR9, Aspergillus niger ATTC 16620, Lactiplantibacillus plantarum SN35N, Clostridium butyricum [Bhardwaj 2003, Rodriguez 2008, Boeer 2009, Ramos 2011, Renovato 2011, Boeer 2011, Flores-Maltos 2011, Fernandez-Lorente 2011, Curiel 2010, Raghuwanshi 2011, Goncalves 2011, Sharma 2011, Wu 2013, Jimenez 2014a, Jimenez 2014b, Gayen 2013, Aguilar-Zarate 2014, Jana 2014, Ueda 2014, Mizuno 2014, Ren 2013, Yao 2014b, Matoba 2013, Ristinmaa 2022]
- methyl gallate + H2O -> gallate + methanol (best substrate); Aspergillus awamori, Aspergillus awamori BTMFW032 [Beena 2010]
- methyl gallate + H2O -> gallate + methanol (recombinant tannase shows similar affinity for both methyl gallate and ethyl gallate); Lactiplantibacillus plantarum, Lactiplantibacillus plantarum CECT 748 / ATCC 14917 / DSM 20174 [Curiel 2009]
- methyl gallate + H2O -> gallic acid + methanol; Aspergillus oryzae, Aspergillus oryzae No. 7, Aspergillus flavus, Quercus robur, Selenomonas ruminantium, Aspergillus niger, Talaromyces variabilis, Talaromyces variabilis IARI 2031, Lactiplantibacillus plantarum [Iibuchi 1972, Yamada 1968a, Niehaus 1997, Beverini 1990, Skene 1995, Sabu 2005, Rana 2005, Sharma 2008, Iwamoto 2008]
- methyl gallate + H2O -> methanol + gallate; Aspergillus fischeri, Trichoderma viride, Fusarium solani, Aspergillus sp. [Li 2006]
- methyl gallate + H2O -> methanol + gallic acid; Aspergillus fumigatus, Aspergillus fumigatus CAS-21, Staphylococcus lugdunensis, Staphylococcus lugdunensis MTCC 3614, Lactiplantibacillus plantarum, Streptomyces sviceus, Kluyveromyces marxianus, Kluyveromyces marxianus NRRL Y-8281, Aspergillus oryzae, Aspergillus niger, Aspergillus niger GH1 [Cavalcanti 2018, Chaitanyakumar 2016, Wang 2018, Mahmoud 2018, Koseki 2018, Fuentes-Garibay 2015]
- methyl gallate + H2O -> methanol + gallic acid (moderate activity); Aspergillus oryzae [Koseki 2017]
- methyl gallate + H2O <=> gallate + methanol; Aspergillus tamarii [Costa 2008]
- methyl gentisate + H2O -> methanol + gentisate; Lactiplantibacillus plantarum, Streptococcus gallolyticus [Jimenez 2014a, Jimenez 2014b]
- methyl salicylate + H2O -> methanol + salicylate; Lactiplantibacillus plantarum, Streptococcus gallolyticus [Jimenez 2014a, Jimenez 2014b]
- methyl vanillate + H2O -> methanol + vanillate; Lactiplantibacillus plantarum, Lactiplantibacillus plantarum ATCC 14917T, Streptococcus gallolyticus, Streptococcus gallolyticus UCN34 [Jimenez 2014a, Jimenez 2014b]
- monogalloyl glucose + H2O -> gallic acid + D-glucose (37% activity compared to methyl gallate); Aspergillus oryzae [Iibuchi 1972]
- n-propyl gallate + H2O -> gallic acid + n-propanol; Quercus robur, Talaromyces variabilis, Talaromyces variabilis IARI 2031 [Niehaus 1997, Sharma 2008]
- n-propyl gallate + H2O -> gallic acid + n-propanol (55% activity compared to methyl gallate); Aspergillus oryzae, Aspergillus oryzae No. 7 [Iibuchi 1972]
- oak bark extract + H2O -> ?; Clostridium butyricum [Ristinmaa 2022]
- propyl 4-hydroxybenzoate + H2O -> propanol + 4-hydroxybenzoate; Lactiplantibacillus plantarum, Streptococcus gallolyticus [Jimenez 2014a, Jimenez 2014b]
- propyl gallate + H2O -> gallate + 1-propanol; Lactiplantibacillus plantarum, Lactiplantibacillus plantarum CECT 748 / ATCC 14917 / DSM 20174 [Fernandez-Lorente 2011]
- propyl gallate + H2O -> gallate + propanol; Aspergillus niger, Aspergillus niger MTCC 2425, Aspergillus awamori, Aspergillus awamori BTMFW032, Aspergillus nidulans, Lactiplantibacillus plantarum, Streptococcus gallolyticus, Aspergillus oryzae, Aspergillus oryzae RIB 40, uncultured bacterium, Aspergillus niger T3-5-1, Clostridium butyricum [Bhardwaj 2003, Beena 2010, Goncalves 2011, Jimenez 2014a, Jimenez 2014b, Goncalves 2013, Mizuno 2014, Yao 2014a, Zhang 2014, Ristinmaa 2022]
- propyl gallate + H2O -> gallate + propanol (46% hydrolysis within 40 min); uncultured bacterium [Yao 2011]
- propyl gallate + H2O -> gallic acid + propanol; Lactiplantibacillus plantarum [Curiel 2009]
- propyl gallate + H2O -> gallic acid + propanol (enzyme activity detection using a method based on the formation of chromogen between enzyme released gallic acid and rhodanine (2-thio-4-ketothiazolidine)); Aspergillus niger, Aspergillus niger SH-2, Aspergillus niger FGSC A1513, Aspergillus niger CBS 513.88 [Liu 2018]
- propyl gallate + H2O -> propanol + gallate; Aspergillus sp. [Li 2006]
- propyl gallate + H2O -> propanol + gallic acid; Aspergillus tubingensis, Aspergillus tubingensis CICC 2651, Kluyveromyces marxianus, Kluyveromyces marxianus NRRL Y-8281 [Wu 2016, Mahmoud 2018]
- propyl gallate + H2O -> propanol + gallic acid (best substrate); Aspergillus fumigatus, Aspergillus fumigatus CAS-21 [Cavalcanti 2018]
- propyl gallate + H2O -> propanol + gallic acid (lower activity); Aspergillus oryzae [Koseki 2017]
- propyl gallate + H2O <=> gallate + propanol; Aspergillus oryzae [Yu 2008]
- protocatechuic acid ethyl ester + H2O -> ethanol + protocatechuate; Lactiplantibacillus plantarum, Streptococcus gallolyticus [Jimenez 2014a, Jimenez 2014b]
- protocatechuic acid ethyl ester + H2O -> protocatechuate + ethanol; Lactiplantibacillus plantarum [Curiel 2009]
- pyrogallol + H2O -> ?; Aspergillus nidulans [Goncalves 2011]
- rhodanine + H2O -> gallate + ?; Blastobotrys adeninivorans [Boeer 2011]
- rosmarinic acid + H2O -> (2E)-3,4-dihydroxycinnamate + (2R)-3-(3,4-dihydroxyphenyl)-2-hydroxypropanoate (88% hydrolysis within 40 min); uncultured bacterium [Yao 2011]
- tannic acid + 1-propanol -> gallic acid + propyl gallate (transesterification); Aspergillus fumigatus, Aspergillus fumigatus CAS-21 [Cavalcanti 2018]
- tannic acid + 1-propanol -> propyl gallate + ? (transesterification, synthetic yields of 45% are obtained with 30% of 1-propanol at pH 5.0); Lactiplantibacillus plantarum, Lactiplantibacillus plantarum CECT 748 / ATCC 14917 / DSM 20174 [Fernandez-Lorente 2011]
- tannic acid + 10 H2O -> 10 gallic acid + glucose; Rhizopus arrhizus, Aspergillus foetidus [Mukherjee 2004]
- tannic acid + 10 H2O -> 10 gallic acid + glucose (gallotannin from fruits of Terminalia chebula); Talaromyces variabilis [Saxena 2004]
- tannic acid + H2O -> 10 gallate + D-glucose; Corynebacterium sp., Klebsiella pneumoniae, Bacillus pumilus, Paenibacillus polymyxa, Klebsiella pneumoniae Q52, Paenibacillus polymyxa Q47, Corynebacterium sp. Q40, Candida sp. (in: Saccharomycetales), Aspergillus oryzae, Aspergillus oryzae No. 7, Aspergillus flavus, Phaseolus vulgaris, Bos taurus, Aspergillus niger, Rhizopus arrhizus, Aspergillus fischeri, Trichoderma viride, Fusarium solani, Aspergillus japonicus, Cryphonectria parasitica [Deschamps 1983, Aoki 1976b, Iibuchi 1972, Yamada 1968a, Yamada 1968b, Abdel-Naby 1999, Beverini 1990, Aguilar 2001, Ramirez-Coronel 2003]
- tannic acid + H2O -> 10 gallate + D-glucose (best substrate); Aspergillus niger, Aspergillus niger MTCC 2425 [Bhardwaj 2003]
- tannic acid + H2O -> 10 gallate + D-glucose (product: specific for); Bacillus cereus [Mondal 2001]
- tannic acid + H2O -> gallate +; Paecilomyces variotii [Battestin 2007a]
- tannic acid + H2O -> gallate + ?; Hypocreales sp., Aspergillus sp. [Kasieczka-Burnecka 2007, Li 2006]
- tannic acid + H2O -> gallate + ? (tannins from Chebulina myrobalan); Talaromyces variabilis, Talaromyces variabilis IARI 2031 [Sharma 2007]
- tannic acid + H2O -> gallate + D-glucose; Aspergillus tamarii, Aspergillus foetidus, Aspergillus foetidus MTCC 6322, Paecilomyces variotii [Costa 2008, Naidu 2008a, Battestin 2008]
- tannic acid + H2O -> gallate + D-glucose (best substrate); Talaromyces variabilis, Talaromyces variabilis IARI 2031 [Sharma 2008]
- tannic acid + H2O -> gallate + D-glucose (complete hydrolysis within 40 min); uncultured bacterium [Yao 2011]
- tannic acid + H2O -> gallate + D-glucose (from green tea leaves); Aspergillus ficuum [Lu 2007]
- tannic acid + H2O -> gallic acid + ?; Penicillium chrysogenum, Penicillium chrysogenum NCIM-722, Corynebacterium sp., Klebsiella pneumoniae, Bacillus pumilus, Paenibacillus polymyxa, Klebsiella pneumoniae Q52, Paenibacillus polymyxa Q47, Corynebacterium sp. Q40, Candida sp. (in: Saccharomycetales), Candida sp. (in: Saccharomycetales) K-1, Aspergillus niger, Aspergillus flavus, Aspergillus oryzae, Aspergillus sojae, Penicillium oxalicum, Aspergillus awamori, Penicillium expansum, Aspergillus ustus, Aspergillus usamii, Penicillium javanicum, Aspergillus oryzae No. 7, Aspergillus niger PKL 104, Quercus robur, Selenomonas ruminantium, Aspergillus niger LCF 8, Paecilomyces variotii, Aspergillus fumigatus, Aspergillus fumigatus CAS-21, Lactiplantibacillus plantarum, Streptomyces sviceus [Rajakumar 1983, Deschamps 1983, Aoki 1976a, Aoki 1976b, Yamada 1968a, Adachi 1968, Iibuchi 1968, Yamada 1968b, Lekha 1994, Niehaus 1997, Abdel-Naby 1999, Beverini 1990, Skene 1995, Barthomeuf 1994, Hatamoto 1996, Mahendran 2006, Cavalcanti 2018, Wang 2018]
- tannic acid + H2O -> gallic acid + ? (130% activity compared to methyl gallate); Aspergillus oryzae, Aspergillus oryzae No. 7 [Iibuchi 1972]
- tannic acid + H2O -> gallic acid + ? (optimal at 0.1 mg/ml substrate); Streptomyces sp., Streptomyces sp. AL1L [Roy 2018]

References:
[Rajakumar 1983] Rajakumar, G.S.; Nandy, S.C. Isolation, purification, and some properties of Penicillium chrysogenum tannase (1983), Appl. Environ. Microbiol., 46, 525-527.
[Deschamps 1983] Deschamps, A.M.; Otuk, G.; Lebeault, J.M. Production of tannase and degradation of chestnut tannin by bacteria (1983), J. Ferment. Technol., 61, 55-59.
[Aoki 1976a] Aoki, K.; Shinke, R.; Nishira, H. Chemical composition and molecular weight of yeast tannase (1976), Agric. Biol. Chem., 40, 297-302.
[Aoki 1976b] Aoki, K.; Shinke, R.; Nishira, H. Purification and some properties of yeast tannase (1976), Agric. Biol. Chem., 40, 79-85.
[Iibuchi 1972] Iibuchi, S.; Minoda, Y.; Yamada, K. Hydrolizing pathway, substrate specificity and inhibition of tannin acyl hydrolase of Asp. oryzae No. 7 (1972), Agric. Biol. Chem., 36, 1553-1562.
[Yamada 1968a] Yamada, H.; Adachi, O.; Watanabe, M.; Sato, N. Studies on fungal tannase. Part I. Formation, purification and catalytic properties of tannase of Aspergillus flavus (1968), Agric. Biol. Chem., 32, 1070-1078.
[Adachi 1968] Adachi, O.; Watanabe, M.; Yamada, H. Studies on fungal tannase. Part II. Physicochemical properties of tannase of Aspergillus flavus (1968), Agric. Biol. Chem., 32, 1079-1085.
[Iibuchi 1968] Iibuchi, S.; Minoda, Y.; Yamada, K. Studies on tannin acyl hydrolase of microorganisms. Part III. Purification of the enzyme and some proporties of it (1968), Agric. Biol. Chem., 32, 803-809.
[Yamada 1968b] Yamada, H.; Adachi, O.; Watanabe, M.; Ogata, K. Tannase (tannin acyl hydrolase), a typical serine esterase (1968), Agric. Biol. Chem., 32, 257-258.
[Lekha 1994] Lekha, P.K.; Lonsane, B.K. Comparative titres, location and properties of tannin acyl hydrolase produced by Aspergillus niger PKL 104 in solid-state, liquid surface and submerged fermentations (1994), Proc. Biochem., 29, 497-503.
[Niehaus 1997] Niehaus, J.U.; Gross, G.G. A gallotannin degrading esterase from leaves of pedunculate oak (1997), Phytochemistry, 45, 1555-1560.
[Abdel-Naby 1999] Abdel-Naby, M.A.; Sherif, A.A.; El-Tanash, A.B.; Mankarios, A.T. Immobilization of Aspergillus oryzae tannase and properties of the immobilized enzyme (1999), J. Appl. Microbiol., 87, 108-114.
[Beverini 1990] Beverini, M.; Metche, M. Identification, purification and physicochemical properties of tannase of Aspergillus orizae (1990), Sci. Aliments, 10, 807-816.
[Skene 1995] Skene, I.K.; Brooker, J.D. Characterization of tannin acylhydrolase activity in the ruminal bacterium Selenomonas ruminantium (1995), Anaerobe, 1, 321-327.
[Barthomeuf 1994] Barthomeuf, C.; Regerat, F.; Pourrat, H. Production, purification and characterization of a tannase from Aspergillus niger LCF 8 (1994), J. Ferment. Bioeng., 77, 320-323.
[Hatamoto 1996] Hatamoto, O.; Watarai, T.; Kikuchi, M.; Mizusawa, K.; Sekine, H. Cloning and sequencing of the gene encoding tannase and a structural study of the tannase subunit from Aspergillus oryzae (1996), Gene, 175, 215-221.
[Saxena 2004] Saxena, S.; Saxena, R.K. Statistical optimization of tannase production from Penicillium variable using fruits (chebulic myrobalan) of Terminalia chebula (2004), Biotechnol. Appl. Biochem., 39, 99-106.
[Aguilar 2001] Aguilar, C.N.; Gutierrez-Sanchez, G. Review: sources, properties, applications and potential uses of tannin acyl hydrolase (2001), Food Sci. Technol. Int., 7, 373-382.
[Banerjee 2001] Banerjee, D.; Mondal, K.C.; Pati, B.R. Production and characterization of extracellular and intracellular tannase from newly isolated Aspergillus aculeatus DBF 9 (2001), J. Basic Microbiol., 41, 313-318.
[Bhardwaj 2003] Bhardwaj, R.; Singh, B.; Bhat, T.K. Purification and characterization of tannin acyl hydrolase from Aspergillus niger MTCC 2425 (2003), J. Basic Microbiol., 43, 449-461.
[Mukherjee 2004] Mukherjee, G.; Banerjee, R. Biosynthesis of tannase and gallic acid from tannin rich substrates by Rhizopus oryzae and Aspergillus foetidus (2004), J. Basic Microbiol., 44, 42-48.
[Mondal 2001] Mondal, K.C.; Banerjee, D.; Banerjee, R.; Pati, B.R. Production and characterization of tannase from Bacillus cereus KBR9 (2001), J. Gen. Appl. Microbiol., 47, 263-267.
[Ramirez-Coronel 2003] Ramirez-Coronel, M.A.; Viniegra-Gonzalez, G.; Darvill, A.; Augur, C. A novel tannase from Aspergillus niger with beta-glucosidase activity (2003), Microbiology, 149, 2941-2946.
[Mahendran 2006] Mahendran, B.; Raman, N.; Kim, D.J. Purification and characterization of tannase from Paecilomyces variotii: hydrolysis of tannic acid using immobilized tannase (2006), Appl. Microbiol. Biotechnol., 70, 444-450.
[Sabu 2005] Sabu, A.; Kiran, G.S.; Pandey, A. Purification and characterization of tannin acyl hydrolase from Aspergillus niger ATCC 16620 (2005), Food Technol. Biotechnol., 43, 133-138.
[Rana 2005] Rana, N.K.; Bhat, T.K. Effect of fermentation system on the production and properties of tannase of Aspergillus niger van Tieghem MTCC 2425 (2005), J. Gen. Appl. Microbiol., 51, 203-212.
[Yu 2004] Yu, X.; Li, Y.; Wu, D. Enzymatic synthesis of gallic acid esters using microencapsulated tannase: effect of organic solvents and enzyme specificity (2004), J. Mol. Catal. B, 30, 69-73.
[Kasieczka-Burnecka 2007] Kasieczka-Burnecka, M.; Kuc, K.; Kalinowska, H.; Knap, M.; Turkiewicz, M. Purification and characterization of two cold-adapted extracellular tannin acyl hydrolases from an Antarctic strain Verticillium sp. P9 (2007), Appl. Microbiol. Biotechnol., 77, 77-89.
[Sharma 2007] Sharma, S.; Agarwal, L.; Saxena, R.K. Purification, immobilization and characterization of tannase from Penicillium variable (2007), Biores. Technol., 99, 2544-2551.
[Battestin 2007a] Battestin, V.; Macedo, G.A. Effects of temperature, pH and additives on the activity of tannase produced by Paecilomyces variotii (2007), Electron. J. Biotechnol., 10, 191-199.
[Rodriguez 2008] Rodriguez, H.; de Las Rivas, B.; Gomez-Cordoves, C.; Munoz, R. Characterization of tannase activity in cell-free extracts of Lactobacillus plantarum CECT 748(T) (2008), Int. J. Food Microbiol., 121, 92-98.
[Li 2006] Li, M.; Kai, Y.; Qiang, H.; Dongying, J. Biodegradation of gallotannins and ellagitannins (2006), J. Basic Microbiol., 46, 68-84.
[Lu 2007] Lu, M.; Chen, C. Enzymatic tannase treatment of green tea increases in vitro inhibitory activity against N-nitrosation of dimethylamine (2007), Process Biochem., 42, 1285-1290.
[Ramirez 2008] Ramirez, L.; Arrizon, J.; Sandoval, G.; Cardador, A.; Bello-Mendoza, R.; Lappe, P.; Mateos-Diaz, J.C. A new microplate screening method for the simultaneous activity quantification of feruloyl esterases, tannases, and chlorogenate esterases (2008), Appl. Biochem. Biotechnol., 151, 711-723.
[Sharma 2008] Sharma, S.; Agarwal, L.; Saxena, R.K. Purification, immobilization and characterization of tannase from Penicillium variable (2008), Bioresour. Technol., 99, 2544-2551.
[Costa 2008] Costa, A.M.; Ribeiro, W.X.; Kato, E.; Monteiro, A.R.; Peralta, R.M. Production of tannase by Aspergillus tamarii in submerged cultures (2008), Braz. Arch. Biol. Technol., 51, 399-404.
[Naidu 2008a] Naidu, R.B.; Saisubramanian, N.; Selvakumar, D.; Janardhanan, S.; Puvanakrishnan, R. Partial purification of tannase from Aspergillus foetidus by aqueous two phase extraction and its characterization (2008), Curr. Trends Biotechnol. Pharm., 2, 201-207.
[Battestin 2008] Battestin, V.; Macedo, G.A.; De Freitas, V.A. Hydrolysis of epigallocatechin gallate using a tannase from Paecilomyces variotii (2008), Food Chem., 108, 228-233.
[Lu 2008] Lu, M.; Chen, C. Enzymatic modification by tannase increases the antioxidant activity of green tea (2008), Food Res. Int., 41, 130-137.
[Yu 2008] Yu, X.; Li, Y. Expression of Aspergillus oryzae tannase in Pichia pastoris and its application in the synthesis of propyl gallate in organic solvent (2008), Food Technol. Biotechnol., 46, 80-85.
[Lu 2009] Lu, M.; Chu, S.; Yan, L.; Chen, C. Effect of tannase treatment on protein-tannin aggregation and sensory attributes of green tea infusion (2009), LWT-Food Sci. Technol., 42, 338-342.
[Iwamoto 2008] Iwamoto, K.; Tsuruta, H.; Nishitaini, Y.; Osawa, R. Identification and cloning of a gene encoding tannase (tannin acylhydrolase) from Lactobacillus plantarum ATCC 14917(T) (2008), Syst. Appl. Microbiol., 31, 269-277.
[Curiel 2009] Curiel, J.A.; Rodriguez, H.; Acebron, I.; Mancheno, J.M.; De Las Rivas, B.; Munoz, R. Production and physicochemical properties of recombinant Lactobacillus plantarum tannase (2009), J. Agric. Food Chem., 57, 6224-6230.
[Mata-Gomez 2009] Mata-Gomez, M.; Rodriguez, L.V.; Ramos, E.L.; Renovato, J.; Cruz-Hernandez, M.A.; Rodriguez, R.; Contreras, J.; Aguilar, C.N. A novel tannase from the xerophilic fungus Aspergillus niger GH1 (2009), J. Microbiol. Biotechnol., 19, 987-996.
[Boeer 2009] Boeer, E.; Bode, R.; Mock, H.P.; Piontek, M.; Kunze, G. Atan1p-an extracellular tannase from the dimorphic yeast Arxula adeninivorans: molecular cloning of the ATAN1 gene and characterization of the recombinant enzyme (2009), Yeast, 26, 323-337.
[Ramos 2011] Ramos, E.L.; Mata-Gomez, M.A.; Rodriguez-Duran, L.V.; Belmares, R.E.; Rodriguez-Herrera, R.; Aguilar, C.N. Catalytic and thermodynamic properties of a tannase produced by Aspergillus niger GH1 grown on polyurethane foam (2011), Appl. Biochem. Biotechnol., 165, 1141-1151.
[Renovato 2011] Renovato, J.; Gutierrez-Sanchez, G.; Rodriguez-Duran, L.V.; Bergman, C.; Rodriguez, R.; Aguilar, C.N. Differential properties of Aspergillus niger tannase produced under solid-state and submerged fermentations (2011), Appl. Biochem. Biotechnol., 165, 382-395.
[Boeer 2011] Boeer, E.; Breuer, F.S.; Weniger, M.; Denter, S.; Piontek, M.; Kunze, G. Large-scale production of tannase using the yeast Arxula adeninivorans (2011), Appl. Microbiol. Biotechnol., 92, 105-114.
[Flores-Maltos 2011] Flores-Maltos, A.; Rodriguez-Duran, L.V.; Renovato, J.; Contreras, J.C.; Rodriguez, R.; Aguilar, C.N. Catalytical properties of free and immobilized Aspergillus niger tannase (2011), Enzyme Res., 2011, 768183.
[Fernandez-Lorente 2011] Fernandez-Lorente, G.; Bolivar, J.; Rocha-Martin, J.; Curiel, J.; Munoz, R.; De Las Rivas, B.; Carrascosa, A.; Guisan, J. Synthesis of propyl gallate by transesterification of tannic acid in aqueous media catalysed by immobilised derivatives of tannase from Lactobacillus plantarum (2011), Food Chem., 128, 214-217.
[Curiel 2010] Curiel, J.A.; Betancor, L.; de las Rivas, B.; Munoz, R.; Guisan, J.M.; Fernandez-Lorente, G. Hydrolysis of tannic acid catalyzed by immobilized-stabilized derivatives of tannase from Lactobacillus plantarum (2010), J. Agric. Food Chem., 58, 6403-6409.
[Yao 2011] Yao, J.; Fan, X.J.; Lu, Y.; Liu, Y.H. Isolation and characterization of a novel tannase from a metagenomic library (2011), J. Agric. Food Chem., 59, 3812-3818.
[Raghuwanshi 2011] Raghuwanshi, S.; Dutt, K.; Gupta, P.; Misra, S.; Saxena, R.K. Bacillus sphaericus: the highest bacterial tannase producer with potential for gallic acid synthesis (2011), J. Biosci. Bioeng., 111, 635-640.
[Beena 2010] Beena, P.S.; Soorej, M.B.; Elyas, K.K.; Sarita, G.B.; Chandrasekaran, M. Acidophilic tannase from marine Aspergillus awamori BTMFW032 (2010), J. Microbiol. Biotechnol., 20, 1403-1414.
[Goncalves 2011] Goncalves, H.; Riul, A.; Terenzi, H.; Jorge, J.; Guimaraes, L. Extracellular tannase from Emericella nidulans showing hypertolerance to temperature and organic solvents (2011), J. Mol. Catal. B, 71, 29-35.
[Sharma 2011] Sharma, K.; John, P. Purification and characterization of tannase and tannase gene from Enterobacter sp. (2011), Process Biochem., 46, 240-244.
[Wu 2013] Wu, M.; Peng, X.; Wen, H.; Wang, Q.; Chen, Q.; McKinstry, W.J.; Ren, B. Expression, purification, crystallization and preliminary X-ray analysis of tannase from Lactobacillus plantarum (2013), Acta Crystallogr. Sect. F, 69, 456-459.
[Jimenez 2014a] Jimenez, N.; Esteban-Torres, M.; Mancheno, J.M.; de Las Rivas, B.; Munoz, R. Tannin degradation by a novel tannase enzyme present in some Lactobacillus plantarum strains (2014), Appl. Environ. Microbiol., 80, 2991-2997.
[Jimenez 2014b] Jimenez, N.; Barcenilla, J.M.; de Felipe, F.L.; de Las Rivas, B.; Munoz, R. Characterization of a bacterial tannase from Streptococcus gallolyticus UCN34 suitable for tannin biodegradation (2014), Appl. Microbiol. Biotechnol., 98, 6329-6337.
[Gayen 2013] Gayen, S.; Ghosh, U. Purification and characterization of tannin acyl hydrolase produced by mixed solid state fermentation of wheat bran and marigold flower by Penicillium notatum NCIM 923 (2013), BioMed Res. Int., 2013, 596380.
[Aguilar-Zarate 2014] Aguilar-Zarate, P.; Cruz-Hernandez, M.A.; Montanez, J.C.; Belmares-Cerda, R.E.; Aguilar, C.N. Enhancement of tannase production by Lactobacillus plantarum CIR1: validation in gas-lift bioreactor (2014), Bioprocess Biosyst. Eng., 37, 2305-2316.
[Jana 2014] Jana, A.; Halder, S.K.; Banerjee, A.; Paul, T.; Pati, B.R.; Mondal, K.C.; Das Mohapatra, P.K. Biosynthesis, structural architecture and biotechnological potential of bacterial tannase: a molecular advancement (2014), Biores. Technol., 157, 327-340.
[Goncalves 2013] Goncalves, H.B.; Jorge, J.A.; Pessela, B.C.; Lorente, G.F.; Guisan, J.M.; Guimaraes, L.H. Characterization of a tannase from Emericella nidulans immobilized on ionic and covalent supports for propyl gallate synthesis (2013), Biotechnol. Lett., 35, 591-598.
[Ueda 2014] Ueda, S.; Nomoto, R.; Yoshida, K.; Osawa, R. Comparison of three tannases cloned from closely related Lactobacillus species: L. plantarum, L. paraplantarum, and L. pentosus (2014), BMC Microbiol., 14, 87.
[Mizuno 2014] Mizuno, T.; Shiono, Y.; Koseki, T. Biochemical characterization of Aspergillus oryzae native tannase and the recombinant enzyme expressed in Pichia pastoris (2014), J. Biosci. Bioeng., 118, 392-395.
[Baik 2014] Baik, J.H.; Suh, H.J.; Cho, S.Y.; Park, Y.; Choi, H.S. Differential activities of fungi-derived tannases on biotransformation and substrate inhibition in green tea extract (2014), J. Biosci. Bioeng., 118, 546-553.
[Yao 2014a] Yao, J.; Chen, Q.; Zhong, G.; Cao, W.; Yu, A.; Liu, Y. Immobilization and characterization of tannase from a metagenomic library and its use for removal of tannins from green tea infusion (2014), J. Microbiol. Biotechnol., 24, 80-86.
[Ren 2013] Ren, B.; Wu, M.; Wang, Q.; Peng, X.; Wen, H.; McKinstry, W.J.; Chen, Q. Crystal structure of tannase from Lactobacillus plantarum (2013), J. Mol. Biol., 425, 2737-2751.
[Yao 2014b] Yao, J.; Guo, G.; Ren, G.; Liu, Y. Production, characterization and applications of tannase (2014), J. Mol. Catal. B, 101, 137-147.
[Zhang 2014] Zhang, S.; Chen, S.; Huang, J.; Lin, J.; Nong, J.; Zhu, H.; Cao, Y. Preparation and properties of high activity tannase with Aspergillus niger T3-5-1 (2014), Mod. Food Sci. Technol., 30, 137-143.
[Matoba 2013] Matoba, Y.; Tanaka, N.; Noda, M.; Higashikawa, F.; Kumagai, T.; Sugiyama, M. Crystallographic and mutational analyses of tannase from Lactobacillus plantarum (2013), Proteins, 81, 2052-2058.
[Cavalcanti 2018] Cavalcanti, R.M.F.; Jorge, J.A.; Guimaraes, L.H.S. Characterization of Aspergillus fumigatus CAS-21 tannase with potential for propyl gallate synthesis and treatment of tannery effluent from leather industry (2018), 3 Biotech, 8, 270 .
[Roy 2018] Roy, S.; Parvin, R.; Ghosh, S.; Bhattacharya, S.; Maity, S.; Banerjee, D. Occurrence of a novel tannase (tanBLP) in endophytic Streptomyces sp. AL1L from the leaf of Ailanthus excelsa Roxb (2018), 3 Biotech, 8, 33 .
[Chaitanyakumar 2016] Chaitanyakumar, A.; Anbalagan, M. Expression, purification and immobilization of tannase from Staphylococcus lugdunensis MTCC 3614 (2016), AMB Express, 6, 89 .
[Wang 2018] Wang, D.; Liu, Y.; Lv, D.; Hu, X.; Zhong, Q.; Zhao, Y.; Wu, M. Substrates specificity of tannase from Streptomyces sviceus and Lactobacillus plantarum (2018), AMB Express, 8, 147 .
[Koseki 2017] Koseki, T.; Otsuka, M.; Mizuno, T.; Shiono, Y. Mutational analysis of Kex2 recognition sites and a disulfide bond in tannase from Aspergillus oryzae (2017), Biochem. Biophys. Res. Commun., 482, 1165-1169 .
[Wu 2016] Wu, C.; Xu, C.; Ni, H.; Yang, Q.; Cai, H.; Xiao, A. Preparation and characterization of tannase immobilized onto carboxyl-functionalized superparamagnetic ferroferric oxide nanoparticles (2016), Biores. Technol., 205, 67-74 .
[Mahmoud 2018] Mahmoud, A.E.; Fathy, S.A.; Rashad, M.M.; Ezz, M.K.; Mohammed, A.T. Purification and characterization of a novel tannase produced by Kluyveromyces marxianus using olive pomace as solid support, and its promising role in gallic acid production (2018), Int. J. Biol. Macromol., 107, 2342-2350 .
[Koseki 2018] Koseki, T.; Ichikawa, K.; Sasaki, K.; Shiono, Y. Characterization of a novel Aspergillus oryzae tannase expressed in Pichia pastoris (2018), J. Biosci. Bioeng., 126, 553-558 .
[Fuentes-Garibay 2015] Fuentes-Garibay, J.A.; Aguilar, C.N.; Rodriguez-Herrera, R.; Guerrero-Olazaran, M.; Viader-Salvado, J.M. Tannase sequence from a xerophilic Aspergillus niger strain and production of the enzyme in Pichia pastoris (2015), Mol. Biotechnol., 57, 439-447 .
[Liu 2018] Liu, F.; Wang, B.; Ye, Y.; Pan, L. High level expression and characterization of tannase tan7 using Aspergillus niger SH-2 with low-background endogenous secretory proteins as the host (2018), Protein Expr. Purif., 144, 71-75 .
[Ristinmaa 2022] Ristinmaa, A.S.; Coleman, T.; Cesar, L.; Langborg Weinmann, A.; Mazurkewich, S.; Braenden, G.; Hasani, M.; Larsbrink, J. Structural diversity and substrate preferences of three tannase enzymes encoded by the anaerobic bacterium Clostridium butyricum (2022), J. Biol. Chem., 298, 101758.